N-acetyl-D-galactosamine + O2 = N-acetyl-D-galactosamino-1,5-lactone + H2O2
Rhea reaction RHEA:69516

Left side:
- N-acetyl-D-galactosamine: CHEBI:28037; formula C8H15NO6, charge 0; SMILES CC(=O)N[C@H]1C(O)O[C@H](CO)[C@H](O)[C@@H]1O
- O2 [dioxygen]: CHEBI:15379; formula O2, charge 0; SMILES O=O
Right side:
- N-acetyl-D-galactosamino-1,5-lactone: CHEBI:184299; formula C8H13NO6, charge 0; SMILES CC(=O)N[C@H]1C(=O)O[C@H](CO)[C@H](O)[C@@H]1O
- H2O2 [hydrogen peroxide]: CHEBI:16240; formula H2O2, charge 0; SMILES OO
Reaction SMILES (left to right): CC(=O)N[C@H]1C(O)O[C@H](CO)[C@H](O)[C@@H]1O.O=O>>CC(=O)N[C@H]1C(=O)O[C@H](CO)[C@H](O)[C@@H]1O.[H]OO[H]
Status: approved, chemically balanced.
Comment: RHEA:69516 part of RHEA:69512 Published in: "Purification and properties of N-acyl-D-hexosamine oxidase from Pseudomonas sp 15-1." Horiuchi, T. Agric. Biol. Chem. 53 (1989) 361–368. DOI:10.1080/00021369.1989.10869298 https://www.tandfonline.com/doi/abs/10.1080/00021369.1989.10869298

Enzymes curated in Swiss-Prot (1 proteins, 1 organisms):
- Ralstonia solanacearum (strain UW551): RRSL_02030, N-acetyl-D-hexosamine oxidase (A3RXB7; experimental; PMID:34709726)

Literature: PMID:34709726
